Organism: Pseudomonas aeruginosa PAO1
Source: PAMDB

Proteins:
Ornithine carbamoyltransferase chain F (argF, PA3537); Carbamate kinase (arcC, PA5173)

Metabolites:
Hydrogen ion; ATP; ADP; Ammonium; phosphate; Carbon dioxide; carbamoyl-phosphate; L-ornithine; Citrulline

Pathway: L-citrulline degradation (CITRULLINE-DEG-PWY)